Roles of NLRPs and TLRs pathways in atherosclerosis pathophysiology
Anti-inflammatory Action of Statins in Cardiovascular Disease: the Role of Inflammasome and Toll-Like Receptor Pathways. Khadijeh Koushki, et al. Clin Rev Allergy Immunol. 2021;60(2):175-199. PMC7985098, Fig. 1

The roles of NLRPs and TLRs pathways in atherosclerosis pathophysiology. a At first, cholesterol and LDL deposit on vascular walls. Endothelial cells are stimulated through TLRs and resulted in ROS and PLA2 production. The ROS and PLA2 enzymes affected on accumulated LDL and cholesterol and produced ox-LDL and CCs. The ox-LDL and CCs ultimately, active endothelial cells and produce adherent molecules such as VCAM-1, which they evoke the monocular cells to the vascular wall. The ox-LDL and CCs as DAMPs are linked to NLRs and TLRs on phagocytized but they are resistant to macrophage lysosomal enzymes thus leads to the accumulation in macrophages and formats the foam cells which produce the wide range of pro-inflammatory cytokines. The IL-1β is one of the most important cytokines in atherosclerosis plaque and it has many roles such as increases the expression of adhesion molecules, which causes immune cells migration to the atherogenic site, smooth muscle cells proliferation, and MMPs activation, which lead to plaque rupture and obstructive thrombosis. b The stability of inflammation in atherosclerosis is required two signals; the initial signal is triggered via PRR receptors such as TLR, which activates NF-ĸB pathway that resulting in transcription of NLRP3 and pro-inflammatory cytokines such as pro-IL-1β, and the second signal is oligomerisation of activated NLRP3, and then call caspase-1 via Asc adaptor and eventually the formation of the inflammasome, which leads to proteolytic cleavage and activates pro-inflammatory cytokines such as pro-IL-1β and pro-IL-18 (abbreviations: CSR: cellular stress response is a macrophage scavenger receptor. IL-1βR: interleukin-1β receptor. LDL: low-density lipoprotein. OXLDL: oxidized LDL. NLRs: NOD-like receptor. NLRPs: Is an NLRs. TLR: toll-like receptor. VCAMs: vascular cell adhesion protein. ICAMs: intercellular adhesion molecule. MCP1: monocyte chemoattractant protein-1. ROS: reactive oxygen species. PLA2: phospholipases A2. CCs: cholesterol crystals. DAMPs: damage-associated molecular patterns. MMPs: matrix metalloproteinases. PRR: pattern recognition receptors. NF-ĸB: nuclear factor kappa-light-chain-enhancer of activated B cells. Asc: apoptosis-associated speck-like protein containing a CARD. MAPKs: mitogen-activated protein kinase. TNF-α: tumor necrosis factor-α. IL: interleukin. Lox-1: lectin-type oxidized LDL receptor-1. MyD-88: myeloid differentiation primary response-88)

Text mining of the figure suggests these Homo sapiens genes: CCS, LOX, MYD88, NLRP3
